Usp12 (MGI:MGI:1270128)
GO-CAM causal activity model. Organism: Mus musculus.

Annotated activities:
- Usp12 has deubiquitinase activity [sequence orthology: PMID 26811477]
- Usp12 acts causally upstream of or within positive regulation of T cell receptor signaling pathway [sequence orthology: PMID 26811477]
- Usp12 acts causally upstream of or within protein deubiquitination [sequence orthology: PMID 26811477]
Other statements:
- Usp12 (located in cytosol) [sequence orthology: PMID 26811477]
- Usp12 (located in nucleus) [sequence orthology: PMID 26811477]